Complex: Anaphase-promoting complex
Organism: Homo sapiens
Source: CORUM
Purification: coimmunoprecipitation
Reference: PMID 10318877
The initiation of anaphase and exit from mitosis depend on a multi-subunit ubiquitination complex called the anaphase-promoting complex (APC)1 or cyclosome. The APC ubiquitinates proteins such as Pds1 in budding yeast and Cut2 in fission yeast whose subsequent degradation by the 26 S proteasome is essential for the initiation of sister chromatid separation at the metaphase-anaphase transition. Later in anaphase and telophase the APC promotes the inactivation of the mitotic cyclin-dependent protein kinase 1 by ubiquitinating its activating subunit cyclin B.
Synonyms: APC; cyclosome
Functions: mitotic cell cycle; protein binding; nucleus; ubiquitin-dependent protein catabolic process; protein ubiquitination; regulation of cell cycle

Subunits (9):
- ANAPC1 (anaphase promoting complex subunit 1): Anaphase-promoting complex subunit 1
- ANAPC10 (anaphase promoting complex subunit 10): Anaphase-promoting complex subunit 10
- ANAPC2 (anaphase promoting complex subunit 2): Anaphase-promoting complex subunit 2
- ANAPC4 (anaphase promoting complex subunit 4): Anaphase-promoting complex subunit 4
- ANAPC5 (anaphase promoting complex subunit 5): Anaphase-promoting complex subunit 5
- ANAPC7 (anaphase promoting complex subunit 7): Anaphase-promoting complex subunit 7
- CDC16 (cell division cycle 16): Cell division cycle protein 16 homolog
- CDC23 (cell division cycle 23): Cell division cycle protein 23 homolog
- CDC27 (cell division cycle 27): Cell division cycle protein 27 homolog
